toluene degradation to 4-methylphenol (MetaCyc pathway; reactions matched in BKMS-react)

- toluene 4-monooxygenase (EC 1.14.13.236): toluene + NADH + H+ + O2 = 4-methylphenol + NAD+ + H2O
   note: natural substrates
   ids: KEGG R05666; MetaCyc TOLUENE-4-MONOOXYGENASE-RXN; BRENDA BR52031
Gene names in square brackets are Swiss-Prot proteins with that EC number.